Reaction: 1,2-Diacyl-sn-glycerol(14:0/16:1(9Z)) + Phosphatidylcholine(18:0/16:1(9Z)) = 1-18:0-2-lysophosphatidylcholine + Triacylglycerol (14:0/16:1(9Z)/16:1(9Z))
Not balanced or not checked.
Compounds:
- 1,2-Diacyl-sn-glycerol(14:0/16:1(9Z)) (MNXM1091499; biggM:12dgr1401619Z)
- Phosphatidylcholine(18:0/16:1(9Z)) (MNXM1093750; biggM:pc1801619Z)
- 1-18:0-2-lysophosphatidylcholine (MNXM1091651; biggM:1agpc180)
- Triacylglycerol (14:0/16:1(9Z)/16:1(9Z)) (MNXM1094160; biggM:tag1401619Z1619Z)

The same reaction in each source database:
- BiGG: 1-18:0-2-lysophosphatidylcholine + Triacylglycerol (14:0/16:1(9Z)/16:1(9Z)) = 1,2-Diacyl-sn-glycerol(14:0/16:1(9Z)) + Phosphatidylcholine(18:0/16:1(9Z))

Names: Phospholipid: diacylglycerol acyltransferase (14:0/16:1(9Z)/16:1(9Z))

Source identifiers: BiGG PLDAGAT_MYRS_HDE_HDE_PC_4_c
MetaNetX MNXR161727
